Canonical Wnt signaling pathway ( Canonical Wnt signaling pathway Diagram )
Source: INOH, through Pathway Commons. Organism: Homo sapiens.
The pairs below are inferred automatically from reactions and complexes. Any citations are for those, not for the pair itself. Where INOH names a whole class, such as kinases, every member is listed, tested or not.

Relations between its molecules:
NLK changes the state of TCF7, TCF7L1 [PMID 10380924, 10391247, 12556497, 15066285, 15473860, 23256519 and 1 more].
NLK controls phosphorylation of LEF1 [PMID 10380924, 10391247, 12482967, 12556497, 15066285, 15473860 and 5 more]; TCF7, TCF7L1, TCF7L2 [PMID 10380924, 10391247, 12556497, 15066285, 15473860].
Found in complexes with one another: AGRN, WNT1.
Found in complexes with one another: AGRN, WNT10A.
Found in complexes with one another: AGRN, WNT10B.
Found in complexes with one another: AGRN, WNT11.
Found in complexes with one another: AGRN, WNT16.
Found in complexes with one another: AGRN, WNT2.
Found in complexes with one another: AGRN, WNT2B.
Found in complexes with one another: AGRN, WNT3.
Found in complexes with one another: AGRN, WNT3A.
Found in complexes with one another: AGRN, WNT4.
Found in complexes with one another: AGRN, WNT5A.
Found in complexes with one another: AGRN, WNT5B.
Found in complexes with one another: AGRN, WNT6.
Found in complexes with one another: AGRN, WNT7A.
Found in complexes with one another: AGRN, WNT7B.
Found in complexes with one another: AGRN, WNT8A.
Found in complexes with one another: AGRN, WNT8B.
Found in complexes with one another: AGRN, WNT9A.
Found in complexes with one another: AGRN, WNT9B.
Found in complexes with one another: CD44, WNT1.
Found in complexes with one another: CD44, WNT10A.
Found in complexes with one another: CD44, WNT10B.
Found in complexes with one another: CD44, WNT11.
Found in complexes with one another: CD44, WNT16.
Found in complexes with one another: CD44, WNT2.
Found in complexes with one another: CD44, WNT2B.
Found in complexes with one another: CD44, WNT3.
Found in complexes with one another: CD44, WNT3A.
Found in complexes with one another: CD44, WNT4.
Found in complexes with one another: CD44, WNT5A.
Found in complexes with one another: CD44, WNT5B.
Found in complexes with one another: CD44, WNT6.
Found in complexes with one another: CD44, WNT7A.
Found in complexes with one another: CD44, WNT7B.
Found in complexes with one another: CD44, WNT8A.
Found in complexes with one another: CD44, WNT8B.
Found in complexes with one another: CD44, WNT9A.
Found in complexes with one another: CD44, WNT9B.
Found in complexes with one another: FRZB, WNT1.
Found in complexes with one another: FRZB, WNT10A.
Found in complexes with one another: FRZB, WNT10B.
Found in complexes with one another: FRZB, WNT11.
Found in complexes with one another: FRZB, WNT16.
Found in complexes with one another: FRZB, WNT2.
Found in complexes with one another: FRZB, WNT2B.
Found in complexes with one another: FRZB, WNT3.
Found in complexes with one another: FRZB, WNT3A.
Found in complexes with one another: FRZB, WNT4.
Found in complexes with one another: FRZB, WNT5A.
Found in complexes with one another: FRZB, WNT5B.
Found in complexes with one another: FRZB, WNT6.
Found in complexes with one another: FRZB, WNT7A.
Found in complexes with one another: FRZB, WNT7B.
Found in complexes with one another: FRZB, WNT8A.
Found in complexes with one another: FRZB, WNT8B.
Found in complexes with one another: FRZB, WNT9A.
Found in complexes with one another: FRZB, WNT9B.
Found in complexes with one another: GPC1, WNT1.
Found in complexes with one another: GPC1, WNT10A.
Found in complexes with one another: GPC1, WNT10B.
Found in complexes with one another: GPC1, WNT11.
Found in complexes with one another: GPC1, WNT16.
Found in complexes with one another: GPC1, WNT2.
Found in complexes with one another: GPC1, WNT2B.
Found in complexes with one another: GPC1, WNT3.
Found in complexes with one another: GPC1, WNT3A.
Found in complexes with one another: GPC1, WNT4.
Found in complexes with one another: GPC1, WNT5A.
Found in complexes with one another: GPC1, WNT5B.
Found in complexes with one another: GPC1, WNT6.
Found in complexes with one another: GPC1, WNT7A.
Found in complexes with one another: GPC1, WNT7B.
Found in complexes with one another: GPC1, WNT8A.
Found in complexes with one another: GPC1, WNT8B.
Found in complexes with one another: GPC1, WNT9A.
Found in complexes with one another: GPC1, WNT9B.
Found in complexes with one another: GPC4, WNT1.
Found in complexes with one another: GPC4, WNT10A.
Found in complexes with one another: GPC4, WNT10B.
Found in complexes with one another: GPC4, WNT11.
Found in complexes with one another: GPC4, WNT16.
Found in complexes with one another: GPC4, WNT2.
Found in complexes with one another: GPC4, WNT2B.
Found in complexes with one another: GPC4, WNT3.
Found in complexes with one another: GPC4, WNT3A.
Found in complexes with one another: GPC4, WNT4.
Found in complexes with one another: GPC4, WNT5A.
Found in complexes with one another: GPC4, WNT5B.
Found in complexes with one another: GPC4, WNT6.
Found in complexes with one another: GPC4, WNT7A.
Found in complexes with one another: GPC4, WNT7B.
Found in complexes with one another: GPC4, WNT8A.
Found in complexes with one another: GPC4, WNT8B.
Found in complexes with one another: GPC4, WNT9A.
Found in complexes with one another: GPC4, WNT9B.
Found in complexes with one another: HSPG2, WNT1.
Found in complexes with one another: HSPG2, WNT10A.
Found in complexes with one another: HSPG2, WNT10B.
Found in complexes with one another: HSPG2, WNT11.
Found in complexes with one another: HSPG2, WNT16.
Found in complexes with one another: HSPG2, WNT2.
Found in complexes with one another: HSPG2, WNT2B.
Found in complexes with one another: HSPG2, WNT3.
Found in complexes with one another: HSPG2, WNT3A.
Found in complexes with one another: HSPG2, WNT4.
Found in complexes with one another: HSPG2, WNT5A.
Found in complexes with one another: HSPG2, WNT5B.
Found in complexes with one another: HSPG2, WNT6.
Found in complexes with one another: HSPG2, WNT7A.
Found in complexes with one another: HSPG2, WNT7B.
Found in complexes with one another: HSPG2, WNT8A.
Found in complexes with one another: HSPG2, WNT8B.
Found in complexes with one another: HSPG2, WNT9A.
Found in complexes with one another: HSPG2, WNT9B.
Found in complexes with one another: SDC1, WNT1.
Found in complexes with one another: SDC1, WNT10A.
Found in complexes with one another: SDC1, WNT10B.
Found in complexes with one another: SDC1, WNT11.
Found in complexes with one another: SDC1, WNT16.
Found in complexes with one another: SDC1, WNT2.
Found in complexes with one another: SDC1, WNT2B.
Found in complexes with one another: SDC1, WNT3.
Found in complexes with one another: SDC1, WNT3A.
Found in complexes with one another: SDC1, WNT4.
Found in complexes with one another: SDC1, WNT5A.
Found in complexes with one another: SDC1, WNT5B.
Found in complexes with one another: SDC1, WNT6.
Found in complexes with one another: SDC1, WNT7A.
Found in complexes with one another: SDC1, WNT7B.
Found in complexes with one another: SDC1, WNT8A.
Found in complexes with one another: SDC1, WNT8B.
Found in complexes with one another: SDC1, WNT9A.
Found in complexes with one another: SDC1, WNT9B.
Found in complexes with one another: SDC2, WNT1.
Found in complexes with one another: SDC2, WNT10A.
Found in complexes with one another: SDC2, WNT10B.
Found in complexes with one another: SDC2, WNT11.
Found in complexes with one another: SDC2, WNT16.
Found in complexes with one another: SDC2, WNT2.
Found in complexes with one another: SDC2, WNT2B.
Found in complexes with one another: SDC2, WNT3.
Found in complexes with one another: SDC2, WNT3A.
Found in complexes with one another: SDC2, WNT4.
Found in complexes with one another: SDC2, WNT5A.
Found in complexes with one another: SDC2, WNT5B.
Found in complexes with one another: SDC2, WNT6.
Found in complexes with one another: SDC2, WNT7A.
Found in complexes with one another: SDC2, WNT7B.
Found in complexes with one another: SDC2, WNT8A.
Found in complexes with one another: SDC2, WNT8B.
Found in complexes with one another: SDC2, WNT9A.
Found in complexes with one another: SDC2, WNT9B.
Found in complexes with one another: SDC3, WNT1.
Found in complexes with one another: SDC3, WNT10A.
Found in complexes with one another: SDC3, WNT10B.
Found in complexes with one another: SDC3, WNT11.
Found in complexes with one another: SDC3, WNT16.
Found in complexes with one another: SDC3, WNT2.
Found in complexes with one another: SDC3, WNT2B.
Found in complexes with one another: SDC3, WNT3.
Found in complexes with one another: SDC3, WNT3A.
Found in complexes with one another: SDC3, WNT4.
Found in complexes with one another: SDC3, WNT5A.
Found in complexes with one another: SDC3, WNT5B.
Found in complexes with one another: SDC3, WNT6.
Found in complexes with one another: SDC3, WNT7A.
Found in complexes with one another: SDC3, WNT7B.
Found in complexes with one another: SDC3, WNT8A.
Found in complexes with one another: SDC3, WNT8B.
Found in complexes with one another: SDC3, WNT9A.
Found in complexes with one another: SDC3, WNT9B.
Found in complexes with one another: SDC4, WNT1.
Found in complexes with one another: SDC4, WNT10A.
Found in complexes with one another: SDC4, WNT10B.
Found in complexes with one another: SDC4, WNT11.
Found in complexes with one another: SDC4, WNT16.
Found in complexes with one another: SDC4, WNT2.
Found in complexes with one another: SDC4, WNT2B.
Found in complexes with one another: SDC4, WNT3.
Found in complexes with one another: SDC4, WNT3A.
Found in complexes with one another: SDC4, WNT4.
Found in complexes with one another: SDC4, WNT5A.
Found in complexes with one another: SDC4, WNT5B.
Found in complexes with one another: SDC4, WNT6.
Found in complexes with one another: SDC4, WNT7A.
Found in complexes with one another: SDC4, WNT7B.
Found in complexes with one another: SDC4, WNT8A.
Found in complexes with one another: SDC4, WNT8B.
Found in complexes with one another: SDC4, WNT9A.
Found in complexes with one another: SDC4, WNT9B.
Found in complexes with one another: SFRP2, WNT1.
Found in complexes with one another: SFRP2, WNT10A.
Found in complexes with one another: SFRP2, WNT10B.
Found in complexes with one another: SFRP2, WNT11.
Found in complexes with one another: SFRP2, WNT16.
Found in complexes with one another: SFRP2, WNT2.
Found in complexes with one another: SFRP2, WNT2B.
Found in complexes with one another: SFRP2, WNT3.
Found in complexes with one another: SFRP2, WNT3A.
Found in complexes with one another: SFRP2, WNT4.
Found in complexes with one another: SFRP2, WNT5A.
Found in complexes with one another: SFRP2, WNT5B.
Found in complexes with one another: SFRP2, WNT6.
Found in complexes with one another: SFRP2, WNT7A.
Found in complexes with one another: SFRP2, WNT7B.
Found in complexes with one another: SFRP2, WNT8A.
Found in complexes with one another: SFRP2, WNT8B.
Found in complexes with one another: SFRP2, WNT9A.
Found in complexes with one another: SFRP2, WNT9B.
Found in complexes with one another: SFRP4, WNT1.
Found in complexes with one another: SFRP4, WNT10A.
Found in complexes with one another: SFRP4, WNT10B.
Found in complexes with one another: SFRP4, WNT11.
Found in complexes with one another: SFRP4, WNT16.
Found in complexes with one another: SFRP4, WNT2.
Found in complexes with one another: SFRP4, WNT2B.
Found in complexes with one another: SFRP4, WNT3.
Found in complexes with one another: SFRP4, WNT3A.
Found in complexes with one another: SFRP4, WNT4.
Found in complexes with one another: SFRP4, WNT5A.
Found in complexes with one another: SFRP4, WNT5B.
Found in complexes with one another: SFRP4, WNT6.
Found in complexes with one another: SFRP4, WNT7A.
Found in complexes with one another: SFRP4, WNT7B.
Found in complexes with one another: SFRP4, WNT8A.
Found in complexes with one another: SFRP4, WNT8B.
Found in complexes with one another: SFRP4, WNT9A.
Found in complexes with one another: SFRP4, WNT9B.
Found in complexes with one another: WIF1, WNT1.
Found in complexes with one another: WIF1, WNT10A.
Found in complexes with one another: WIF1, WNT10B.
Found in complexes with one another: WIF1, WNT11.
Found in complexes with one another: WIF1, WNT16.
Found in complexes with one another: WIF1, WNT2.
Found in complexes with one another: WIF1, WNT2B.
Found in complexes with one another: WIF1, WNT3.
Found in complexes with one another: WIF1, WNT3A.
Found in complexes with one another: WIF1, WNT4.
Found in complexes with one another: WIF1, WNT5A.
Found in complexes with one another: WIF1, WNT5B.
Found in complexes with one another: WIF1, WNT6.
Found in complexes with one another: WIF1, WNT7A.
Found in complexes with one another: WIF1, WNT7B.
Found in complexes with one another: WIF1, WNT8A.
Found in complexes with one another: WIF1, WNT8B.
Found in complexes with one another: WIF1, WNT9A.
Found in complexes with one another: WIF1, WNT9B.
Found in complexes with one another: DKK1, KREMEN1, LRP5 [PMID 27524201].
Found in complexes with one another: DKK2, KREMEN1, LRP6 [PMID 27524201].
Found in complexes with one another: DKK3, KREMEN1, LRP5.
Found in complexes with one another: DKK4, KREMEN1, LRP5.
Found in complexes with one another: DKK1, KREMEN2, LRP5.
Found in complexes with one another: DKK2, KREMEN2, LRP6.
Found in complexes with one another: DKK3, KREMEN2, LRP6.
Found in complexes with one another: DKK4, KREMEN2, LRP6.
Found in complexes with one another: DKK2, LRP5.
Found in complexes with one another: DKK1, LRP6 [PMID 27524201].
Found in complexes with one another: CBY1, CTNNB1.
Found in complexes with one another: CTNNB1, CTNNBIP1 [PMID 21885566].

Genes (48): AGRN, CBY1, CD44, CTNNB1, CTNNBIP1, DKK1, DKK2, DKK3, DKK4, FRZB, GPC1, GPC4, HSPG2, KREMEN1, KREMEN2, LEF1, LRP5, LRP6, NLK, SDC1, SDC2, SDC3, SDC4, SFRP2, SFRP4, TCF7, TCF7L1, TCF7L2, WIF1, WNT1, WNT10A, WNT10B, WNT11, WNT16, WNT2, WNT2B, WNT3, WNT3A, WNT4, WNT5A, WNT5B, WNT6, WNT7A, WNT7B, WNT8A, WNT8B, WNT9A, WNT9B